MNXR162102: Phospholipase D (22:6(4Z,7Z,10Z,13Z,16Z,19Z)/18:0) (phosphatidylcholine)

Reaction: 1-4,7,10,13,16,19-docosahexaenoyl-2-octadecanoyl-sn-glycerol-3-phosphate + choline = Phosphatidylcholine(22:6(4Z,7Z,10Z,13Z,16Z,19Z)/18:0) + H2O
Not balanced or not checked.
Compounds:
- 1-4,7,10,13,16,19-docosahexaenoyl-2-octadecanoyl-sn-glycerol-3-phosphate (MNXM1093586; biggM:pa226n3180)
- choline (MNXM90; chebi:15354), C5H14NO, charge 1, SMILES C[N+](C)(C)CCO
- Phosphatidylcholine(22:6(4Z,7Z,10Z,13Z,16Z,19Z)/18:0) (MNXM1093812; biggM:pc226n3180)
- H2O (WATER; mnx:WATER), H2O, charge 0, SMILES [H]O[H]

The same reaction in each source database:
- BiGG PLDPC_DHA_STC_c (Phospholipase D (22:6(4Z,7Z,10Z,13Z,16Z,19Z)/18:0) (phosphatidylcholine)): Choline C5H14NO + H+ + 1-4,7,10,13,16,19-docosahexaenoyl-2-octadecanoyl-sn-glycerol-3-phosphate = H2O H2O + Phosphatidylcholine(22:6(4Z,7Z,10Z,13Z,16Z,19Z)/18:0)
